aminopurvalanol A
Type: synthetic organic

Targets:
cyclin dependent kinase 1 [CDK1] (inhibitor, inhibition; pIC50 7.5; human; PMID 18077363)
cyclin dependent kinase 2 [CDK2] (inhibitor, inhibition; pIC50 7.6; human; PMID 18077363)
cyclin dependent kinase 5 [CDK5] (inhibitor, inhibition; pIC50 7.7; human; PMID 18077363)